Complex: EGLN1-HIF1A-PLD1 complex
Species: Homo sapiens
Database: CORUM
Description: The authors found that, Phospholipase D1 (PLD1) protein destabilizes HIF-1alpha protein by interacting directly with HIF-1alpha and PHD2 suggesting the existence of a HIF-1alpha-PLD1-PHD2 triple complex. The formation of this complex promotes the prolyl hydroxylation of HIF-1alpha, which facilitates the binding of VHL to HIF-1alpha and increases the VHL-dependent degradation of HIF-1alpha. Hydroxylation of HIF-1alpha favors interaction with VHL over PLD1 and drives the dissociation of the VHL-HIF-1alpha complex from PLD1. Protein interactions of PLD1 with HIF-1alpha, PHD2 and VHL are abolished under hypoxia.
Synonyms: HIF-1alpha-PLD1-PHD2 complex
Functions: intracellular oxygen homeostasis; regulation of proteasomal protein catabolic process; regulation of cellular response to hypoxia; regulation of hypoxia-inducible factor-1alpha signaling pathway
Cell line: HEK293 cells
Purification: anti bait coimmunoprecipitation
Reference: PMID 25361009

Subunits (3):
- EGLN1 (egl-9 family hypoxia inducible factor 1): Egl nine homolog 1
- HIF1A (hypoxia inducible factor 1 subunit alpha): Hypoxia-inducible factor 1-alpha
- PLD1 (phospholipase D1): Phospholipase D1
